Pyridoxal 5'-phosphate biosynthesis in Mycobacterium sp. (strain MCS)

Class: Cofactor biosynthesis

Member: Pyridoxal 5'-phosphate synthase subunit PdxT, gene pdxT (Mmcs_2250), UniProt Q1B9S6, EC 4.3.3.6, 3.5.1.2
  aldehydo-D-ribose 5-phosphate + D-glyceraldehyde 3-phosphate + L-glutamine = pyridoxal 5'-phosphate + L-glutamate + phosphate + 3 H2O + H(+) [RHEA:31507]
  L-glutamine + H2O = L-glutamate + NH4(+) [RHEA:15889]
  Evidence for the pathway: by sequence model
